Organism: Mus musculus
Source: CORUM
Cell line: adult testes
Purification: coimmunoprecipitation
Reference: PMID 24067652

Subunits (3):
- Piwil2 (piwi-like RNA-mediated gene silencing 2): Piwi-like protein 2
- Tdrd1 (tudor domain containing 1): Tudor domain-containing protein 1
- Tdrd12 (tudor domain containing 12): Putative ATP-dependent RNA helicase TDRD12

Complex: Mili-Tdrd1-Tdrd12 complex
Tdrd12 expression is restricted to the mouse gonads.
Functions: piRNA biosynthetic process
